Automatic matches of the figure's words to Homo sapiens gene names (unchecked): TLR2, MMP9, CXCL5, MMP2, CXCL1, MTOR

Caption: A suggested interaction model between EBV and P. gingivalis in the development of oral cancer. (1) The increase in the relative abundance of P. gingivalis leads to a dysbiotic oral microenvironment, in turn promoting chronic inflammation. (2) Products of oxidative stress are reactive oxygen species (ROS), which can lead to DNA damage. (3) DNA alterations favor the establishment of EBV latency in oral epithelial cells. (4, 5) Butyric acid wasted by P. gingivalis inhibits HDACs, promotes histone acetylation, EBV IE gene expression, which in turn promotes the abortive lytic cycle activation in which some latent and lytic viral genes are expressed, such as BARF1. (6) The secreted protein BARF1 modulates host immune response, through M-CSF acting as a decoy receptor, promoting a reduction in macrophage activation and differentiation. (7) P. gingivalis, through its virulence factors, can activate EGFR/PI3K/Akt/mTOR pathway (8) The sum of these factors and the inflammatory environment caused by host immune response contribute to the transformation process and development of oral cancer.
Paper: Epstein–Barr Virus—Oral Bacterial Link in the Development of Oral Squamous Cell Carcinoma. Daniela Núñez-Acurio, et al. Pathogens. 2020 Dec;9(12):1059. PMC7765927, F2
Pathway figure: Suggested interaction model between EBV and P
